Caption: The cAMP signalling pathway in cardiac myocytes. In response to adrenergic stimulation via β1- or β2-adrenergic receptors (β1AR, β2AR), cAMP is synthesized by adenylyl cyclases (AC) and degraded by phosphodiesterases (PDEs). The effector proteins protein kinase A (PKA) and exchange protein activated by cAMP (EPAC) are part of signalosomes, which are organized by A protein kinase associated proteins (AKAPs). Target proteins, which are getting phosphorylated by PKA are often part of AKAP-dependent signalosomes. Popeye domain containing (POPDC) proteins are localized to many different subcellular compartments, some of which are also shared by other cAMP binding proteins. It is unknown whether POPDC proteins are part of the same signalosome complex as other cAMP effector proteins. Like PKA and EPAC proteins, POPDC proteins are also found in the nucleoplasm probably lacking the transmembrane domains (ΔTM-POPDC).
Paper: New kids on the block: The Popeye domain containing (POPDC) protein family acting as a novel class of cAMP effector proteins in striated muscle. Thomas Brand, et al. Cell Signal. 2017 Dec;40:156-165. PMC6562197, F1
Pathway figure: CAMP signalling pathway in cardiac myocytes
